Organism: Synechococcus sp. (strain CC9311)

Sub-pathway: riboflavin from 2-hydroxy-3-oxobutyl phosphate and 5-amino-6-(D-ribitylamino)uracil
Step 1 of 2: 6,7-dimethyl-8-ribityllumazine synthase, gene ribH (sync_0081), UniProt Q0IE03, EC 2.5.1.78
  (2S)-2-hydroxy-3-oxobutyl phosphate + 5-amino-6-(D-ribitylamino)uracil = 6,7-dimethyl-8-(1-D-ribityl)lumazine + phosphate + 2 H2O + H(+) [RHEA:26152]
  Function: Catalyzes the formation of 6,7-dimethyl-8-ribityllumazine by condensation of 5-amino-6-(D-ribitylamino)uracil with 3,4-dihydroxy-2-butanone 4-phosphate. This is the penultimate step in the biosynthesis of riboflavin.
  Evidence for the pathway: by sequence model

Pathway: riboflavin biosynthesis (cofactor biosynthesis) in Synechococcus sp. (strain CC9311).
